Reaction: H(+) + NH4(+) + 5-aminopentanoate = O2 + cadaverine
Mass and charge balanced.
Compounds:
- H(+) (MNXM1; mnx:PROTON), H, charge 1, SMILES [H+]
- NH4(+) (MNXM729302; chebi:28938), H4N, charge 1, SMILES [H][N+]([H])([H])[H]
- 5-aminopentanoate (MNXM792; chebi:356010), C5H11NO2, charge 0, SMILES [NH3+]CCCCC(=O)[O-]
- O2 (MNXM735438; chebi:15379), O2, charge 0, SMILES O=O
- cadaverine (MNXM943; chebi:58384), C5H16N2, charge 2, SMILES [NH3+]CCCCC[NH3+]

The same reaction in each source database:
- BiGG: H+ + Ammonium + 5-Aminopentanoate = 1,5-Diaminopentane + O2 O2

Names: Cadaverineoxidase

Source identifiers: BiGG DAPO
MetaNetX MNXR155674
